BioModels MODEL1112100000: Jönsson2005_WUSCHELexpression_ShootApicalMeristem (part 14 of 29)

Publication: PMID 15961462

This is a Systems Biology Markup Language (SBML) file, generated by MathSBML 2.5.13 (4 May 2006) 13-May-2006 20:05:11.205513. SBML is a form of XML, and most XML files will not display properly in an internet browser. To view the contents of an XML file use the "Page Source" or equivalent button on you browser.

1682. Brusselator Conversion of B to A in Cell 164: 2 Brusselator Variable A in Cell 164 [Cell 164] + Brusselator Variable B in Cell 164 [Cell 164] => 3 Brusselator Variable A in Cell 164 [Cell 164]
   rate = A_164^2 * B_164 * c
1683. Brusselator Conversion of B to A in Cell 165: 2 Brusselator Variable A in Cell 165 [Cell 165] + Brusselator Variable B in Cell 165 [Cell 165] => 3 Brusselator Variable A in Cell 165 [Cell 165]
   rate = A_165^2 * B_165 * c
1684. Brusselator Conversion of B to A in Cell 166: 2 Brusselator Variable A in Cell 166 [Cell 166] + Brusselator Variable B in Cell 166 [Cell 166] => 3 Brusselator Variable A in Cell 166 [Cell 166]
   rate = A_166^2 * B_166 * c
1685. Brusselator Conversion of B to A in Cell 167: 2 Brusselator Variable A in Cell 167 [Cell 167] + Brusselator Variable B in Cell 167 [Cell 167] => 3 Brusselator Variable A in Cell 167 [Cell 167]
   rate = A_167^2 * B_167 * c
1686. Brusselator Conversion of B to A in Cell 168: 2 Brusselator Variable A in Cell 168 [Cell 168] + Brusselator Variable B in Cell 168 [Cell 168] => 3 Brusselator Variable A in Cell 168 [Cell 168]
   rate = A_168^2 * B_168 * c
1687. Brusselator Conversion of B to A in Cell 169: 2 Brusselator Variable A in Cell 169 [Cell 169] + Brusselator Variable B in Cell 169 [Cell 169] => 3 Brusselator Variable A in Cell 169 [Cell 169]
   rate = A_169^2 * B_169 * c
1688. Brusselator Conversion of B to A in Cell 170: 2 Brusselator Variable A in Cell 170 [Cell 170] + Brusselator Variable B in Cell 170 [Cell 170] => 3 Brusselator Variable A in Cell 170 [Cell 170]
   rate = A_170^2 * B_170 * c
1689. Brusselator Conversion of B to A in Cell 171: 2 Brusselator Variable A in Cell 171 [Cell 171] + Brusselator Variable B in Cell 171 [Cell 171] => 3 Brusselator Variable A in Cell 171 [Cell 171]
   rate = A_171^2 * B_171 * c
1690. Brusselator Conversion of B to A in Cell 172: 2 Brusselator Variable A in Cell 172 [Cell 172] + Brusselator Variable B in Cell 172 [Cell 172] => 3 Brusselator Variable A in Cell 172 [Cell 172]
   rate = A_172^2 * B_172 * c
1691. Brusselator Conversion of B to A in Cell 173: 2 Brusselator Variable A in Cell 173 [Cell 173] + Brusselator Variable B in Cell 173 [Cell 173] => 3 Brusselator Variable A in Cell 173 [Cell 173]
   rate = A_173^2 * B_173 * c
1692. Brusselator Conversion of B to A in Cell 174: 2 Brusselator Variable A in Cell 174 [Cell 174] + Brusselator Variable B in Cell 174 [Cell 174] => 3 Brusselator Variable A in Cell 174 [Cell 174]
   rate = A_174^2 * B_174 * c
1693. Brusselator Conversion of B to A in Cell 175: 2 Brusselator Variable A in Cell 175 [Cell 175] + Brusselator Variable B in Cell 175 [Cell 175] => 3 Brusselator Variable A in Cell 175 [Cell 175]
   rate = A_175^2 * B_175 * c
1694. Brusselator Conversion of B to A in Cell 176: 2 Brusselator Variable A in Cell 176 [Cell 176] + Brusselator Variable B in Cell 176 [Cell 176] => 3 Brusselator Variable A in Cell 176 [Cell 176]
   rate = A_176^2 * B_176 * c
1695. Brusselator Conversion of B to A in Cell 177: 2 Brusselator Variable A in Cell 177 [Cell 177] + Brusselator Variable B in Cell 177 [Cell 177] => 3 Brusselator Variable A in Cell 177 [Cell 177]
   rate = A_177^2 * B_177 * c
1696. Brusselator Conversion of B to A in Cell 178: 2 Brusselator Variable A in Cell 178 [Cell 178] + Brusselator Variable B in Cell 178 [Cell 178] => 3 Brusselator Variable A in Cell 178 [Cell 178]
   rate = A_178^2 * B_178 * c
1697. Brusselator Conversion of B to A in Cell 179: 2 Brusselator Variable A in Cell 179 [Cell 179] + Brusselator Variable B in Cell 179 [Cell 179] => 3 Brusselator Variable A in Cell 179 [Cell 179]
   rate = A_179^2 * B_179 * c
1698. Brusselator Conversion of B to A in Cell 180: 2 Brusselator Variable A in Cell 180 [Cell 180] + Brusselator Variable B in Cell 180 [Cell 180] => 3 Brusselator Variable A in Cell 180 [Cell 180]
   rate = A_180^2 * B_180 * c
1699. Brusselator Conversion of B to A in Cell 181: 2 Brusselator Variable A in Cell 181 [Cell 181] + Brusselator Variable B in Cell 181 [Cell 181] => 3 Brusselator Variable A in Cell 181 [Cell 181]
   rate = A_181^2 * B_181 * c
1700. Brusselator Conversion of B to A in Cell 182: 2 Brusselator Variable A in Cell 182 [Cell 182] + Brusselator Variable B in Cell 182 [Cell 182] => 3 Brusselator Variable A in Cell 182 [Cell 182]
   rate = A_182^2 * B_182 * c
1701. Brusselator Conversion of B to A in Cell 183: 2 Brusselator Variable A in Cell 183 [Cell 183] + Brusselator Variable B in Cell 183 [Cell 183] => 3 Brusselator Variable A in Cell 183 [Cell 183]
   rate = A_183^2 * B_183 * c
1702. Brusselator Conversion of B to A in Cell 184: 2 Brusselator Variable A in Cell 184 [Cell 184] + Brusselator Variable B in Cell 184 [Cell 184] => 3 Brusselator Variable A in Cell 184 [Cell 184]
   rate = A_184^2 * B_184 * c
1703. Brusselator Conversion of B to A in Cell 185: 2 Brusselator Variable A in Cell 185 [Cell 185] + Brusselator Variable B in Cell 185 [Cell 185] => 3 Brusselator Variable A in Cell 185 [Cell 185]
   rate = A_185^2 * B_185 * c
1704. Brusselator Conversion of B to A in Cell 186: 2 Brusselator Variable A in Cell 186 [Cell 186] + Brusselator Variable B in Cell 186 [Cell 186] => 3 Brusselator Variable A in Cell 186 [Cell 186]
   rate = A_186^2 * B_186 * c
1705. Brusselator Conversion of B to A in Cell 187: 2 Brusselator Variable A in Cell 187 [Cell 187] + Brusselator Variable B in Cell 187 [Cell 187] => 3 Brusselator Variable A in Cell 187 [Cell 187]
   rate = A_187^2 * B_187 * c
1706. Brusselator Conversion of B to A in Cell 188: 2 Brusselator Variable A in Cell 188 [Cell 188] + Brusselator Variable B in Cell 188 [Cell 188] => 3 Brusselator Variable A in Cell 188 [Cell 188]
   rate = A_188^2 * B_188 * c
1707. Brusselator Conversion of B to A in Cell 189: 2 Brusselator Variable A in Cell 189 [Cell 189] + Brusselator Variable B in Cell 189 [Cell 189] => 3 Brusselator Variable A in Cell 189 [Cell 189]
   rate = A_189^2 * B_189 * c
1708. Brusselator Conversion of B to A in Cell 190: 2 Brusselator Variable A in Cell 190 [Cell 190] + Brusselator Variable B in Cell 190 [Cell 190] => 3 Brusselator Variable A in Cell 190 [Cell 190]
   rate = A_190^2 * B_190 * c
1709. Brusselator Conversion of B to A in Cell 191: 2 Brusselator Variable A in Cell 191 [Cell 191] + Brusselator Variable B in Cell 191 [Cell 191] => 3 Brusselator Variable A in Cell 191 [Cell 191]
   rate = A_191^2 * B_191 * c
1710. Brusselator Conversion of B to A in Cell 192: 2 Brusselator Variable A in Cell 192 [Cell 192] + Brusselator Variable B in Cell 192 [Cell 192] => 3 Brusselator Variable A in Cell 192 [Cell 192]
   rate = A_192^2 * B_192 * c
1711. Brusselator Conversion of B to A in Cell 193: 2 Brusselator Variable A in Cell 193 [Cell 193] + Brusselator Variable B in Cell 193 [Cell 193] => 3 Brusselator Variable A in Cell 193 [Cell 193]
   rate = A_193^2 * B_193 * c
1712. Brusselator Conversion of B to A in Cell 194: 2 Brusselator Variable A in Cell 194 [Cell 194] + Brusselator Variable B in Cell 194 [Cell 194] => 3 Brusselator Variable A in Cell 194 [Cell 194]
   rate = A_194^2 * B_194 * c
1713. Brusselator Conversion of B to A in Cell 195: 2 Brusselator Variable A in Cell 195 [Cell 195] + Brusselator Variable B in Cell 195 [Cell 195] => 3 Brusselator Variable A in Cell 195 [Cell 195]
   rate = A_195^2 * B_195 * c
1714. Brusselator Conversion of B to A in Cell 196: 2 Brusselator Variable A in Cell 196 [Cell 196] + Brusselator Variable B in Cell 196 [Cell 196] => 3 Brusselator Variable A in Cell 196 [Cell 196]
   rate = A_196^2 * B_196 * c
1715. Brusselator Conversion of B to A in Cell 197: 2 Brusselator Variable A in Cell 197 [Cell 197] + Brusselator Variable B in Cell 197 [Cell 197] => 3 Brusselator Variable A in Cell 197 [Cell 197]
   rate = A_197^2 * B_197 * c
1716. Brusselator Conversion of B to A in Cell 198: 2 Brusselator Variable A in Cell 198 [Cell 198] + Brusselator Variable B in Cell 198 [Cell 198] => 3 Brusselator Variable A in Cell 198 [Cell 198]
   rate = A_198^2 * B_198 * c
1717. Brusselator Conversion of B to A in Cell 199: 2 Brusselator Variable A in Cell 199 [Cell 199] + Brusselator Variable B in Cell 199 [Cell 199] => 3 Brusselator Variable A in Cell 199 [Cell 199]
   rate = A_199^2 * B_199 * c
1718. Brusselator Conversion of B to A in Cell 200: 2 Brusselator Variable A in Cell 200 [Cell 200] + Brusselator Variable B in Cell 200 [Cell 200] => 3 Brusselator Variable A in Cell 200 [Cell 200]
   rate = A_200^2 * B_200 * c
1719. Brusselator Conversion of B to A in Cell 201: 2 Brusselator Variable A in Cell 201 [Cell 201] + Brusselator Variable B in Cell 201 [Cell 201] => 3 Brusselator Variable A in Cell 201 [Cell 201]
   rate = A_201^2 * B_201 * c
1720. Brusselator Conversion of B to A in Cell 202: 2 Brusselator Variable A in Cell 202 [Cell 202] + Brusselator Variable B in Cell 202 [Cell 202] => 3 Brusselator Variable A in Cell 202 [Cell 202]
   rate = A_202^2 * B_202 * c
1721. Brusselator Conversion of B to A in Cell 203: 2 Brusselator Variable A in Cell 203 [Cell 203] + Brusselator Variable B in Cell 203 [Cell 203] => 3 Brusselator Variable A in Cell 203 [Cell 203]
   rate = A_203^2 * B_203 * c
1722. Brusselator Conversion of B to A in Cell 204: 2 Brusselator Variable A in Cell 204 [Cell 204] + Brusselator Variable B in Cell 204 [Cell 204] => 3 Brusselator Variable A in Cell 204 [Cell 204]
   rate = A_204^2 * B_204 * c
1723. Brusselator Conversion of B to A in Cell 205: 2 Brusselator Variable A in Cell 205 [Cell 205] + Brusselator Variable B in Cell 205 [Cell 205] => 3 Brusselator Variable A in Cell 205 [Cell 205]
   rate = A_205^2 * B_205 * c
1724. Brusselator Conversion of B to A in Cell 206: 2 Brusselator Variable A in Cell 206 [Cell 206] + Brusselator Variable B in Cell 206 [Cell 206] => 3 Brusselator Variable A in Cell 206 [Cell 206]
   rate = A_206^2 * B_206 * c
1725. Brusselator Conversion of B to A in Cell 207: 2 Brusselator Variable A in Cell 207 [Cell 207] + Brusselator Variable B in Cell 207 [Cell 207] => 3 Brusselator Variable A in Cell 207 [Cell 207]
   rate = A_207^2 * B_207 * c
1726. Brusselator Conversion of B to A in Cell 208: 2 Brusselator Variable A in Cell 208 [Cell 208] + Brusselator Variable B in Cell 208 [Cell 208] => 3 Brusselator Variable A in Cell 208 [Cell 208]
   rate = A_208^2 * B_208 * c
1727. Brusselator Conversion of B to A in Cell 209: 2 Brusselator Variable A in Cell 209 [Cell 209] + Brusselator Variable B in Cell 209 [Cell 209] => 3 Brusselator Variable A in Cell 209 [Cell 209]
   rate = A_209^2 * B_209 * c
1728. Brusselator Conversion of B to A in Cell 210: 2 Brusselator Variable A in Cell 210 [Cell 210] + Brusselator Variable B in Cell 210 [Cell 210] => 3 Brusselator Variable A in Cell 210 [Cell 210]
   rate = A_210^2 * B_210 * c
1729. Brusselator Conversion of B to A in Cell 211: 2 Brusselator Variable A in Cell 211 [Cell 211] + Brusselator Variable B in Cell 211 [Cell 211] => 3 Brusselator Variable A in Cell 211 [Cell 211]
   rate = A_211^2 * B_211 * c
1730. Brusselator Conversion of B to A in Cell 212: 2 Brusselator Variable A in Cell 212 [Cell 212] + Brusselator Variable B in Cell 212 [Cell 212] => 3 Brusselator Variable A in Cell 212 [Cell 212]
   rate = A_212^2 * B_212 * c
1731. Brusselator Conversion of B to A in Cell 213: 2 Brusselator Variable A in Cell 213 [Cell 213] + Brusselator Variable B in Cell 213 [Cell 213] => 3 Brusselator Variable A in Cell 213 [Cell 213]
   rate = A_213^2 * B_213 * c
1732. Brusselator Conversion of B to A in Cell 214: 2 Brusselator Variable A in Cell 214 [Cell 214] + Brusselator Variable B in Cell 214 [Cell 214] => 3 Brusselator Variable A in Cell 214 [Cell 214]
   rate = A_214^2 * B_214 * c
1733. Brusselator Conversion of B to A in Cell 215: 2 Brusselator Variable A in Cell 215 [Cell 215] + Brusselator Variable B in Cell 215 [Cell 215] => 3 Brusselator Variable A in Cell 215 [Cell 215]
   rate = A_215^2 * B_215 * c
1734. Brusselator Conversion of B to A in Cell 216: 2 Brusselator Variable A in Cell 216 [Cell 216] + Brusselator Variable B in Cell 216 [Cell 216] => 3 Brusselator Variable A in Cell 216 [Cell 216]
   rate = A_216^2 * B_216 * c
1735. Brusselator Conversion of B to A in Cell 217: 2 Brusselator Variable A in Cell 217 [Cell 217] + Brusselator Variable B in Cell 217 [Cell 217] => 3 Brusselator Variable A in Cell 217 [Cell 217]
   rate = A_217^2 * B_217 * c
1736. Brusselator Conversion of B to A in Cell 218: 2 Brusselator Variable A in Cell 218 [Cell 218] + Brusselator Variable B in Cell 218 [Cell 218] => 3 Brusselator Variable A in Cell 218 [Cell 218]
   rate = A_218^2 * B_218 * c
1737. Brusselator Conversion of B to A in Cell 219: 2 Brusselator Variable A in Cell 219 [Cell 219] + Brusselator Variable B in Cell 219 [Cell 219] => 3 Brusselator Variable A in Cell 219 [Cell 219]
   rate = A_219^2 * B_219 * c
1738. Brusselator Conversion of B to A in Cell 220: 2 Brusselator Variable A in Cell 220 [Cell 220] + Brusselator Variable B in Cell 220 [Cell 220] => 3 Brusselator Variable A in Cell 220 [Cell 220]
   rate = A_220^2 * B_220 * c
1739. Brusselator Conversion of B to A in Cell 221: 2 Brusselator Variable A in Cell 221 [Cell 221] + Brusselator Variable B in Cell 221 [Cell 221] => 3 Brusselator Variable A in Cell 221 [Cell 221]
   rate = A_221^2 * B_221 * c
1740. Brusselator Conversion of B to A in Cell 222: 2 Brusselator Variable A in Cell 222 [Cell 222] + Brusselator Variable B in Cell 222 [Cell 222] => 3 Brusselator Variable A in Cell 222 [Cell 222]
   rate = A_222^2 * B_222 * c
1741. Brusselator Conversion of B to A in Cell 223: 2 Brusselator Variable A in Cell 223 [Cell 223] + Brusselator Variable B in Cell 223 [Cell 223] => 3 Brusselator Variable A in Cell 223 [Cell 223]
   rate = A_223^2 * B_223 * c
1742. Brusselator Conversion of B to A in Cell 224: 2 Brusselator Variable A in Cell 224 [Cell 224] + Brusselator Variable B in Cell 224 [Cell 224] => 3 Brusselator Variable A in Cell 224 [Cell 224]
   rate = A_224^2 * B_224 * c
1743. Brusselator Conversion of B to A in Cell 225: 2 Brusselator Variable A in Cell 225 [Cell 225] + Brusselator Variable B in Cell 225 [Cell 225] => 3 Brusselator Variable A in Cell 225 [Cell 225]
   rate = A_225^2 * B_225 * c
1744. Brusselator Conversion of B to A in Cell 226: 2 Brusselator Variable A in Cell 226 [Cell 226] + Brusselator Variable B in Cell 226 [Cell 226] => 3 Brusselator Variable A in Cell 226 [Cell 226]
   rate = A_226^2 * B_226 * c
1745. Brusselator Conversion of B to A in Cell 227: 2 Brusselator Variable A in Cell 227 [Cell 227] + Brusselator Variable B in Cell 227 [Cell 227] => 3 Brusselator Variable A in Cell 227 [Cell 227]
   rate = A_227^2 * B_227 * c
1746. Brusselator Conversion of B to A in Cell 228: 2 Brusselator Variable A in Cell 228 [Cell 228] + Brusselator Variable B in Cell 228 [Cell 228] => 3 Brusselator Variable A in Cell 228 [Cell 228]
   rate = A_228^2 * B_228 * c
1747. Brusselator Conversion of B to A in Cell 229: 2 Brusselator Variable A in Cell 229 [Cell 229] + Brusselator Variable B in Cell 229 [Cell 229] => 3 Brusselator Variable A in Cell 229 [Cell 229]
   rate = A_229^2 * B_229 * c
1748. Brusselator Conversion of B to A in Cell 230: 2 Brusselator Variable A in Cell 230 [Cell 230] + Brusselator Variable B in Cell 230 [Cell 230] => 3 Brusselator Variable A in Cell 230 [Cell 230]
   rate = A_230^2 * B_230 * c
1749. Brusselator Conversion of B to A in Cell 231: 2 Brusselator Variable A in Cell 231 [Cell 231] + Brusselator Variable B in Cell 231 [Cell 231] => 3 Brusselator Variable A in Cell 231 [Cell 231]
   rate = A_231^2 * B_231 * c
1750. Brusselator Conversion of B to A in Cell 232: 2 Brusselator Variable A in Cell 232 [Cell 232] + Brusselator Variable B in Cell 232 [Cell 232] => 3 Brusselator Variable A in Cell 232 [Cell 232]
   rate = A_232^2 * B_232 * c
1751. Brusselator Conversion of B to A in Cell 233: 2 Brusselator Variable A in Cell 233 [Cell 233] + Brusselator Variable B in Cell 233 [Cell 233] => 3 Brusselator Variable A in Cell 233 [Cell 233]
   rate = A_233^2 * B_233 * c
1752. Brusselator Conversion of B to A in Cell 234: 2 Brusselator Variable A in Cell 234 [Cell 234] + Brusselator Variable B in Cell 234 [Cell 234] => 3 Brusselator Variable A in Cell 234 [Cell 234]
   rate = A_234^2 * B_234 * c
1753. Brusselator Conversion of B to A in Cell 235: 2 Brusselator Variable A in Cell 235 [Cell 235] + Brusselator Variable B in Cell 235 [Cell 235] => 3 Brusselator Variable A in Cell 235 [Cell 235]
   rate = A_235^2 * B_235 * c
1754. Brusselator Conversion of B to A in Cell 236: 2 Brusselator Variable A in Cell 236 [Cell 236] + Brusselator Variable B in Cell 236 [Cell 236] => 3 Brusselator Variable A in Cell 236 [Cell 236]
   rate = A_236^2 * B_236 * c
1755. Brusselator Conversion of B to A in Cell 237: 2 Brusselator Variable A in Cell 237 [Cell 237] + Brusselator Variable B in Cell 237 [Cell 237] => 3 Brusselator Variable A in Cell 237 [Cell 237]
   rate = A_237^2 * B_237 * c
1756. Brusselator Conversion of B to A in Cell 238: 2 Brusselator Variable A in Cell 238 [Cell 238] + Brusselator Variable B in Cell 238 [Cell 238] => 3 Brusselator Variable A in Cell 238 [Cell 238]
   rate = A_238^2 * B_238 * c
1757. Brusselator Conversion of B to A in Cell 239: 2 Brusselator Variable A in Cell 239 [Cell 239] + Brusselator Variable B in Cell 239 [Cell 239] => 3 Brusselator Variable A in Cell 239 [Cell 239]
   rate = A_239^2 * B_239 * c
1758. Brusselator Conversion of B to A in Cell 240: 2 Brusselator Variable A in Cell 240 [Cell 240] + Brusselator Variable B in Cell 240 [Cell 240] => 3 Brusselator Variable A in Cell 240 [Cell 240]
   rate = A_240^2 * B_240 * c
1759. Brusselator Conversion of B to A in Cell 241: 2 Brusselator Variable A in Cell 241 [Cell 241] + Brusselator Variable B in Cell 241 [Cell 241] => 3 Brusselator Variable A in Cell 241 [Cell 241]
   rate = A_241^2 * B_241 * c
1760. Brusselator Conversion of B to A in Cell 242: 2 Brusselator Variable A in Cell 242 [Cell 242] + Brusselator Variable B in Cell 242 [Cell 242] => 3 Brusselator Variable A in Cell 242 [Cell 242]
   rate = A_242^2 * B_242 * c
1761. Brusselator Conversion of B to A in Cell 243: 2 Brusselator Variable A in Cell 243 [Cell 243] + Brusselator Variable B in Cell 243 [Cell 243] => 3 Brusselator Variable A in Cell 243 [Cell 243]
   rate = A_243^2 * B_243 * c
1762. Brusselator Conversion of B to A in Cell 244: 2 Brusselator Variable A in Cell 244 [Cell 244] + Brusselator Variable B in Cell 244 [Cell 244] => 3 Brusselator Variable A in Cell 244 [Cell 244]
   rate = A_244^2 * B_244 * c
1763. Brusselator Conversion of B to A in Cell 245: 2 Brusselator Variable A in Cell 245 [Cell 245] + Brusselator Variable B in Cell 245 [Cell 245] => 3 Brusselator Variable A in Cell 245 [Cell 245]
   rate = A_245^2 * B_245 * c
1764. Brusselator Conversion of B to A in Cell 246: 2 Brusselator Variable A in Cell 246 [Cell 246] + Brusselator Variable B in Cell 246 [Cell 246] => 3 Brusselator Variable A in Cell 246 [Cell 246]
   rate = A_246^2 * B_246 * c
1765. Brusselator Conversion of B to A in Cell 247: 2 Brusselator Variable A in Cell 247 [Cell 247] + Brusselator Variable B in Cell 247 [Cell 247] => 3 Brusselator Variable A in Cell 247 [Cell 247]
   rate = A_247^2 * B_247 * c
1766. Brusselator Conversion of B to A in Cell 248: 2 Brusselator Variable A in Cell 248 [Cell 248] + Brusselator Variable B in Cell 248 [Cell 248] => 3 Brusselator Variable A in Cell 248 [Cell 248]
   rate = A_248^2 * B_248 * c
1767. Brusselator Conversion of B to A in Cell 249: 2 Brusselator Variable A in Cell 249 [Cell 249] + Brusselator Variable B in Cell 249 [Cell 249] => 3 Brusselator Variable A in Cell 249 [Cell 249]
   rate = A_249^2 * B_249 * c
1768. Brusselator Conversion of B to A in Cell 250: 2 Brusselator Variable A in Cell 250 [Cell 250] + Brusselator Variable B in Cell 250 [Cell 250] => 3 Brusselator Variable A in Cell 250 [Cell 250]
   rate = A_250^2 * B_250 * c
1769. Brusselator Conversion of B to A in Cell 251: 2 Brusselator Variable A in Cell 251 [Cell 251] + Brusselator Variable B in Cell 251 [Cell 251] => 3 Brusselator Variable A in Cell 251 [Cell 251]
   rate = A_251^2 * B_251 * c
1770. Brusselator Conversion of B to A in Cell 252: 2 Brusselator Variable A in Cell 252 [Cell 252] + Brusselator Variable B in Cell 252 [Cell 252] => 3 Brusselator Variable A in Cell 252 [Cell 252]
   rate = A_252^2 * B_252 * c
1771. Brusselator Conversion of B to A in Cell 253: 2 Brusselator Variable A in Cell 253 [Cell 253] + Brusselator Variable B in Cell 253 [Cell 253] => 3 Brusselator Variable A in Cell 253 [Cell 253]
   rate = A_253^2 * B_253 * c
1772. Brusselator Conversion of A to B in Cell 1: Brusselator Variable A in Cell 1 [Cell 1] => Brusselator Variable B in Cell 1 [Cell 1]
   rate = A_1 * b
1773. Brusselator Conversion of A to B in Cell 2: Brusselator Variable A in Cell 2 [Cell 2] => Brusselator Variable B in Cell 2 [Cell 2]
   rate = A_2 * b
1774. Brusselator Conversion of A to B in Cell 3: Brusselator Variable A in Cell 3 [Cell 3] => Brusselator Variable B in Cell 3 [Cell 3]
   rate = A_3 * b
1775. Brusselator Conversion of A to B in Cell 4: Brusselator Variable A in Cell 4 [Cell 4] => Brusselator Variable B in Cell 4 [Cell 4]
   rate = A_4 * b
1776. Brusselator Conversion of A to B in Cell 5: Brusselator Variable A in Cell 5 [Cell 5] => Brusselator Variable B in Cell 5 [Cell 5]
   rate = A_5 * b
1777. Brusselator Conversion of A to B in Cell 6: Brusselator Variable A in Cell 6 [Cell 6] => Brusselator Variable B in Cell 6 [Cell 6]
   rate = A_6 * b
1778. Brusselator Conversion of A to B in Cell 7: Brusselator Variable A in Cell 7 [Cell 7] => Brusselator Variable B in Cell 7 [Cell 7]
   rate = A_7 * b
1779. Brusselator Conversion of A to B in Cell 8: Brusselator Variable A in Cell 8 [Cell 8] => Brusselator Variable B in Cell 8 [Cell 8]
   rate = A_8 * b
1780. Brusselator Conversion of A to B in Cell 9: Brusselator Variable A in Cell 9 [Cell 9] => Brusselator Variable B in Cell 9 [Cell 9]
   rate = A_9 * b
1781. Brusselator Conversion of A to B in Cell 10: Brusselator Variable A in Cell 10 [Cell 10] => Brusselator Variable B in Cell 10 [Cell 10]
   rate = A_10 * b
1782. Brusselator Conversion of A to B in Cell 11: Brusselator Variable A in Cell 11 [Cell 11] => Brusselator Variable B in Cell 11 [Cell 11]
   rate = A_11 * b
1783. Brusselator Conversion of A to B in Cell 12: Brusselator Variable A in Cell 12 [Cell 12] => Brusselator Variable B in Cell 12 [Cell 12]
   rate = A_12 * b
1784. Brusselator Conversion of A to B in Cell 13: Brusselator Variable A in Cell 13 [Cell 13] => Brusselator Variable B in Cell 13 [Cell 13]
   rate = A_13 * b
1785. Brusselator Conversion of A to B in Cell 14: Brusselator Variable A in Cell 14 [Cell 14] => Brusselator Variable B in Cell 14 [Cell 14]
   rate = A_14 * b
1786. Brusselator Conversion of A to B in Cell 15: Brusselator Variable A in Cell 15 [Cell 15] => Brusselator Variable B in Cell 15 [Cell 15]
   rate = A_15 * b
1787. Brusselator Conversion of A to B in Cell 16: Brusselator Variable A in Cell 16 [Cell 16] => Brusselator Variable B in Cell 16 [Cell 16]
   rate = A_16 * b
1788. Brusselator Conversion of A to B in Cell 17: Brusselator Variable A in Cell 17 [Cell 17] => Brusselator Variable B in Cell 17 [Cell 17]
   rate = A_17 * b
1789. Brusselator Conversion of A to B in Cell 18: Brusselator Variable A in Cell 18 [Cell 18] => Brusselator Variable B in Cell 18 [Cell 18]
   rate = A_18 * b
1790. Brusselator Conversion of A to B in Cell 19: Brusselator Variable A in Cell 19 [Cell 19] => Brusselator Variable B in Cell 19 [Cell 19]
   rate = A_19 * b
1791. Brusselator Conversion of A to B in Cell 20: Brusselator Variable A in Cell 20 [Cell 20] => Brusselator Variable B in Cell 20 [Cell 20]
   rate = A_20 * b
1792. Brusselator Conversion of A to B in Cell 21: Brusselator Variable A in Cell 21 [Cell 21] => Brusselator Variable B in Cell 21 [Cell 21]
   rate = A_21 * b
1793. Brusselator Conversion of A to B in Cell 22: Brusselator Variable A in Cell 22 [Cell 22] => Brusselator Variable B in Cell 22 [Cell 22]
   rate = A_22 * b
1794. Brusselator Conversion of A to B in Cell 23: Brusselator Variable A in Cell 23 [Cell 23] => Brusselator Variable B in Cell 23 [Cell 23]
   rate = A_23 * b
1795. Brusselator Conversion of A to B in Cell 24: Brusselator Variable A in Cell 24 [Cell 24] => Brusselator Variable B in Cell 24 [Cell 24]
   rate = A_24 * b
1796. Brusselator Conversion of A to B in Cell 25: Brusselator Variable A in Cell 25 [Cell 25] => Brusselator Variable B in Cell 25 [Cell 25]
   rate = A_25 * b
1797. Brusselator Conversion of A to B in Cell 26: Brusselator Variable A in Cell 26 [Cell 26] => Brusselator Variable B in Cell 26 [Cell 26]
   rate = A_26 * b
1798. Brusselator Conversion of A to B in Cell 27: Brusselator Variable A in Cell 27 [Cell 27] => Brusselator Variable B in Cell 27 [Cell 27]
   rate = A_27 * b
1799. Brusselator Conversion of A to B in Cell 28: Brusselator Variable A in Cell 28 [Cell 28] => Brusselator Variable B in Cell 28 [Cell 28]
   rate = A_28 * b
1800. Brusselator Conversion of A to B in Cell 29: Brusselator Variable A in Cell 29 [Cell 29] => Brusselator Variable B in Cell 29 [Cell 29]
   rate = A_29 * b
1801. Brusselator Conversion of A to B in Cell 30: Brusselator Variable A in Cell 30 [Cell 30] => Brusselator Variable B in Cell 30 [Cell 30]
   rate = A_30 * b
1802. Brusselator Conversion of A to B in Cell 31: Brusselator Variable A in Cell 31 [Cell 31] => Brusselator Variable B in Cell 31 [Cell 31]
   rate = A_31 * b
1803. Brusselator Conversion of A to B in Cell 32: Brusselator Variable A in Cell 32 [Cell 32] => Brusselator Variable B in Cell 32 [Cell 32]
   rate = A_32 * b
1804. Brusselator Conversion of A to B in Cell 33: Brusselator Variable A in Cell 33 [Cell 33] => Brusselator Variable B in Cell 33 [Cell 33]
   rate = A_33 * b
1805. Brusselator Conversion of A to B in Cell 34: Brusselator Variable A in Cell 34 [Cell 34] => Brusselator Variable B in Cell 34 [Cell 34]
   rate = A_34 * b
1806. Brusselator Conversion of A to B in Cell 35: Brusselator Variable A in Cell 35 [Cell 35] => Brusselator Variable B in Cell 35 [Cell 35]
   rate = A_35 * b
1807. Brusselator Conversion of A to B in Cell 36: Brusselator Variable A in Cell 36 [Cell 36] => Brusselator Variable B in Cell 36 [Cell 36]
   rate = A_36 * b
1808. Brusselator Conversion of A to B in Cell 37: Brusselator Variable A in Cell 37 [Cell 37] => Brusselator Variable B in Cell 37 [Cell 37]
   rate = A_37 * b
1809. Brusselator Conversion of A to B in Cell 38: Brusselator Variable A in Cell 38 [Cell 38] => Brusselator Variable B in Cell 38 [Cell 38]
   rate = A_38 * b
1810. Brusselator Conversion of A to B in Cell 39: Brusselator Variable A in Cell 39 [Cell 39] => Brusselator Variable B in Cell 39 [Cell 39]
   rate = A_39 * b
1811. Brusselator Conversion of A to B in Cell 40: Brusselator Variable A in Cell 40 [Cell 40] => Brusselator Variable B in Cell 40 [Cell 40]
   rate = A_40 * b
1812. Brusselator Conversion of A to B in Cell 41: Brusselator Variable A in Cell 41 [Cell 41] => Brusselator Variable B in Cell 41 [Cell 41]
   rate = A_41 * b
1813. Brusselator Conversion of A to B in Cell 42: Brusselator Variable A in Cell 42 [Cell 42] => Brusselator Variable B in Cell 42 [Cell 42]
   rate = A_42 * b
1814. Brusselator Conversion of A to B in Cell 43: Brusselator Variable A in Cell 43 [Cell 43] => Brusselator Variable B in Cell 43 [Cell 43]
   rate = A_43 * b
1815. Brusselator Conversion of A to B in Cell 44: Brusselator Variable A in Cell 44 [Cell 44] => Brusselator Variable B in Cell 44 [Cell 44]
   rate = A_44 * b
1816. Brusselator Conversion of A to B in Cell 45: Brusselator Variable A in Cell 45 [Cell 45] => Brusselator Variable B in Cell 45 [Cell 45]
   rate = A_45 * b
1817. Brusselator Conversion of A to B in Cell 46: Brusselator Variable A in Cell 46 [Cell 46] => Brusselator Variable B in Cell 46 [Cell 46]
   rate = A_46 * b
1818. Brusselator Conversion of A to B in Cell 47: Brusselator Variable A in Cell 47 [Cell 47] => Brusselator Variable B in Cell 47 [Cell 47]
   rate = A_47 * b
1819. Brusselator Conversion of A to B in Cell 48: Brusselator Variable A in Cell 48 [Cell 48] => Brusselator Variable B in Cell 48 [Cell 48]
   rate = A_48 * b
1820. Brusselator Conversion of A to B in Cell 49: Brusselator Variable A in Cell 49 [Cell 49] => Brusselator Variable B in Cell 49 [Cell 49]
   rate = A_49 * b
1821. Brusselator Conversion of A to B in Cell 50: Brusselator Variable A in Cell 50 [Cell 50] => Brusselator Variable B in Cell 50 [Cell 50]
   rate = A_50 * b
1822. Brusselator Conversion of A to B in Cell 51: Brusselator Variable A in Cell 51 [Cell 51] => Brusselator Variable B in Cell 51 [Cell 51]
   rate = A_51 * b
1823. Brusselator Conversion of A to B in Cell 52: Brusselator Variable A in Cell 52 [Cell 52] => Brusselator Variable B in Cell 52 [Cell 52]
   rate = A_52 * b
1824. Brusselator Conversion of A to B in Cell 53: Brusselator Variable A in Cell 53 [Cell 53] => Brusselator Variable B in Cell 53 [Cell 53]
   rate = A_53 * b
1825. Brusselator Conversion of A to B in Cell 54: Brusselator Variable A in Cell 54 [Cell 54] => Brusselator Variable B in Cell 54 [Cell 54]
   rate = A_54 * b
1826. Brusselator Conversion of A to B in Cell 55: Brusselator Variable A in Cell 55 [Cell 55] => Brusselator Variable B in Cell 55 [Cell 55]
   rate = A_55 * b
1827. Brusselator Conversion of A to B in Cell 56: Brusselator Variable A in Cell 56 [Cell 56] => Brusselator Variable B in Cell 56 [Cell 56]
   rate = A_56 * b
1828. Brusselator Conversion of A to B in Cell 57: Brusselator Variable A in Cell 57 [Cell 57] => Brusselator Variable B in Cell 57 [Cell 57]
   rate = A_57 * b